9-Chloro-11beta,17beta-dihydroxy-17-methylandrost-4-en-3-one
KEGG compound C15400
Also called: 9-Chloro-11beta-hydroxy-17-methyltestosterone

[Properties]
* Formula: C20H29ClO3
* Exact mass: 352.1805
* Mol weight: 352.8955

[Cross-references]
* PubChem: 17396397
* ChEBI: 79901
* NIKKAJI: J2.794.341A
